Reaction: cytidine(48) in tRNA (MNXM1090027) + S-adenosyl-L-methionine (MNXM1363767) = 5-methylcytidine(48) in tRNA (MNXM1090031) + S-adenosyl-L-homocysteine (MNXM1102167)
Not balanced or not checked.
Compounds:
- cytidine(48) in tRNA (MNXM1090027; rheaG:10293)
- S-adenosyl-L-methionine (MNXM1363767; chebi:59789), C15H23N6O5S, charge 1, SMILES C[S+](CC[C@H]([NH3+])C(=O)[O-])C[C@H]1O[C@@H](N2C=NC3=C2N=CN=C3N)[C@H](O)[C@@H]1O
- 5-methylcytidine(48) in tRNA (MNXM1090031; rheaG:10297)
- S-adenosyl-L-homocysteine (MNXM1102167; chebi:57856), C14H20N6O5S, charge 0, SMILES NC1=NC=NC2=C1N=CN2[C@@H]1O[C@H](CSCC[C@H]([NH3+])C(=O)[O-])[C@@H](O)[C@H]1O

The same reaction in each source database:
- Rhea: cytidine(48) in tRNA + S-adenosyl-L-methionine = 5-methylcytidine(48) in tRNA + S-adenosyl-L-homocysteine + H(+)

Names: multisite-specific tRNA:(cytosine-C(5))-methyltransferase
EC numbers: 2.1.1.202 (multisite-specific tRNA:(cytosine-C(5))-methyltransferase)
Source identifiers: Rhea 42948
MetaNetX MNXR168249
